MNXR196449: 2-octaprenyl-6-methoxyphenol hydroxylase (NADPH)

Reaction: 2-Octaprenyl-6-methoxyphenol + H(+) + O2 + NADPH = 2-Octaprenyl-6-methoxy-1,4-benzoquinol + NADP(+) + H2O
Mass and charge balanced.

The same reaction in each source database:
- BiGG OMPHHXy (2-octaprenyl-6-methoxyphenol hydroxylase (NADPH)): 2-Octaprenyl-6-methoxy-1,4-benzoquinol + H2O H2O + Nicotinamide adenine dinucleotide phosphate = 2-Octaprenyl-6-methoxyphenol + H+ + Nicotinamide adenine dinucleotide phosphate - reduced + O2 O2
- BiGG OMPHHXym (2-octaprenyl-6-methoxyphenol hydroxylase(NADPH,mitochondrial)): H2O H2O + Nicotinamide adenine dinucleotide phosphate + 2-Octaprenyl-6-methoxy-1,4-benzoquinol = H+ + Nicotinamide adenine dinucleotide phosphate - reduced + O2 O2 + 2-Octaprenyl-6-methoxyphenol
